Relations of Homo sapiens LINC00622 in Comparative Toxicogenomics Database, through Pathway Commons

LINC00622 is affected by bisphenol A [PMID 33476716]; cisplatin [PMID 27392435]; doxorubicin [PMID 29803840]; nickel atom [PMID 25583101]; thimerosal [PMID 27188386]; valproic acid [PMID 24935251].